Reactions induced by IL-10
A network map of Interleukin-10 signaling pathway. Renu Verma, et al. J Cell Commun Signal. 2016 Mar;10(1):61-67. PMC4850137, Fig. 1

A schematic representation of reactions induced by IL-10. The signaling pathway map depicts molecules involved in protein-protein interactions, catalysis, activation/inhibition and translocation events induced upon treatment with IL-10 cytokine. Information regarding site and residue of post-translational modification is also shown in the pathway. Pathway legend is provided to identify the interactions, molecular associations and gene regulations on the map

Possible Homo sapiens genes, matched automatically to the figure's text: CD2, AN, CHUK, ACACA, NFKBIA, RELA, MTOR, NOS3, MAFA
